Prnp (MGI:MGI:97769)
GO-CAM causal activity model. Organism: Mus musculus.

Annotated activities:
- Prnp has copper ion binding [PMID 12500977]
- Prnp acts causally upstream of or within nucleobase-containing compound metabolic process [PMID 12206674]
- Prnp acts causally upstream of or within cellular response to xenobiotic stimulus [PMID 16254249]
- Prnp acts causally upstream of or within regulation of potassium ion transmembrane transport [PMID 24225951]
- Prnp acts causally upstream of or within negative regulation of apoptotic process [PMID 15753097]
- Prnp acts causally upstream of or within intracellular copper ion homeostasis [PMID 11756421]
- Prnp acts causally upstream of or within regulation of protein localization [PMID 10037495]
- Prnp acts causally upstream of or within cellular response to copper ion [PMID 16254249]
- Prnp acts causally upstream of or within response to oxidative stress [PMID 12500977]
- Prnp has protein binding; input Dpp6 [PMID 24225951]
- Prnp has protein binding; input Grb2 [PMID 11571277]
- Prnp has protein binding; input Eri3 [PMID 11571277]
- Prnp has protein binding; input Syn1 [PMID 11571277]
Other statements:
- Prnp (located in Golgi apparatus) [PMID 11756421]
- Prnp (located in cell surface) [PMID 16254249]
- Prnp (located in endoplasmic reticulum) [PMID 11756421]
- Prnp (located in membrane raft (part of brain)) [PMID 10037495]
- Prnp (located in membrane raft) [PMID 12927782]
- Prnp (located in membrane) [PMID 24225951]
- Prnp (located in plasma membrane) [PMID 16254249]